EC 5.6.2.1: DNA topoisomerase (BRENDA) (part 2 of 16)
Reaction: ATP-independent breakage of single-stranded DNA, followed by passage and rejoining
Substrates and products in Homo sapiens: enzyme breaks down single-stranded DNA to smaller fragments. Each cleavage generates a free 5'-OH end and an enzyme-linked 3'-phosphoryl end [Liu 1983]; Nicked circular DNA -> Large catenated DNA networks (catenation reaction) [Liu 1983]; supercoiled DNA -> relaxed closed circular DNA (rather weak sequence specificity) [Liu 1983]; supercoiled DNA -> relaxed closed circular DNA (relaxation) [Liu 1983, Hyder 1986, Gellert 1981, Suzuki 1989, Knudsen 1996, Chino 1998, Guichard 1998, Deady 1997, Spicer 1997, Lanza 1996, Fostel 1995]; supercoiled DNA -> relaxed closed circular DNA (positive and negative supercoiled DNA) [Liu 1983, Gellert 1981]; supercoiled DNA -> relaxed closed circular DNA (negatively supercoiled plasmid pBR322 DNA) [Hyder 1986]; SF2/ASF protein + ATP -> ? (kinase activity) [Ting 2003]; supercoiled plasmid DNA pGEM-5T -> ? (relaxation) [Ting 2003]; negatively supercoiled pHOTI plasmid DNA -> ? [Park 2003]; negatively supercoiled DNA -> ? (the activity of the protein in supercoil removal is limited and biphasic: in the first phase it progressively changes the linking-number of hypernegatively supercoiled DNA, but only to the superhelicity of a regular negative supercoil, in the second phase the enzyme relaxes the DNA further, but only slightly and slowly. The C-terminal 334 amino acids are unnecessary for activity, suggesting that this region, and perhaps the entire protein is involved in a function other than supercoil removal) [Hotoda 2000]; negatively supercoiled DNA -> ? (the enzyme relaxes negatively supercoiled DNA in a distributive manner, leading to the total disappearance of the initial substrate and the appearance of intermediate topoisomers. The enzyme is able to cleave a single stranded oligonucleotide to bind covalently to the 5-end of cleaved DNA. The consensus sequence for DNA cleavage is CANNN-/-) [Goulaouic 1999]; negatively supercoiled DNA -> ? [Suzuki 2000]; only enzyme forms containing amino acids 203-765 can accurately control all steps of catalysis, particularly the DNA strand cleavage and the proposed controlled rotation relaxation of DNA supercoils [Chillemi 2004]; DNA -> DNA (so-called suicide substrate, contains a htopoI preferential binding sequence and is designed to trap the liberated 5'-OH end) [Soe 2006]; Holliday Junction Substrate H1-4 -> ? (close relationship between tyrosine recombinases and type IB topoisomerases, investigation of ability of human topoisomerase I to resolve the typical intermediate of recombinase catalysis, the Holliday junction, results consolidate the relationship between type IB topoisomerases and tyrosine recombinases) [Hede 2007]
Substrates and products in Homo sapiens: negatively supercoiled DNA -> relaxed DNA [Froehlich 2008, Losasso 2008]; substrate is pBR322 or pHC624 supercoiled DNA [Pham 2009]; Top1 relaxes supercoiled structures in DNA, thus creating a nick. Top1 cleaves a phosphodiester bond near the 3' end of the nick and forms a covalent bond with the 3' end of the newly formed break. This process involves the catalytic tyrosine residue necessary for nucleophilic attack and disruption of a phosphodiester bond in DNA. and it involves poly(ADP-ribose) polymerase 1, that phosphoribosylates the enzyme and affect binding to DNA, overview. Interaction of human recombinant DNA topoisomerase 1 with linear and circular DNA structures containing a nick or short gap but lacking a specific Top1 recognition site, using circular M13mp19 phage DNA and the 34mer DNA duplex containing uracil in position 16 of one of the duplex strands (U-G) as substrate. Partial inhibition of the Top1-DNAadduct formation upon addition of poly(ADP ribose) polymerase 1 in the absence of NAD+ is shown, whereas in the presence of NAD+ formation of a high molecular weight product, most likely corresponding to poly(ADP) ribosylated Top1-DNA adduct, is observed. Top1 covalent adducts with DNA containing a singlestranded break or a short gap in the absence of a recognition site are also formed with involvement of the catalytic tyrosine residue in the enzyme active center [Lebedeva 2009]; substrate is supercoiled pBR322 DNA [Chua 2009, Shuai 2009, Khadka 2011]; structure-activity relationship, overview [Cinelli 2009]; substrate is pBR322 DNA, structure-activity relationship study, overview [Thapa 2010]; substrate is superhelical DNA in plasmid supercoiled pBR322, with deoxy-nucleotides, relaxation [You 2009]; TopI catalyzes supercoiled plasmid DNA relaxation [Chan 2009]; substrate is supercoiled plasmid pSP73KB DNA, a multiple metallation of the short nucleotide sequences on the scissile strand, immediately downstream of the cleavage site impedes the cleavage by top1. Top1-mediated cleavage of a 30-bp oligonucleotide duplex [Malina 2009]; cleavage of oligonucleotide substrates 5'-GAAAAAAGACTTAG-3' and 5'-TAAAAATTTTTCTAAGTCTTTTTTC-3'. Crucial role for the linker domain and occurrence of a long range communication between the linker and the active site region, overview [Fiorani 2009]; Topo I catalyses two distinct reactions, the DNA relaxation and the phosphorylation of serine/arginine motifs which are present in essential splicing factors in a mutually exclusive manner, structure-function relationship, molecular dynamics modelling, overview [Szklarczyk 2009]
Substrates and products in Homo sapiens: relaxation of supercoiled pBR322 plasmid DNA [Karki 2010]; cleavage of supercoiled DNA by topoisomerase I [Shi 2011]; substrate is plasmid DNA [Jeong 2011]; substrate for DNA topo I is supercoiled pBR322 plasmid DNA [Jun 2011]; substrate for DNA topo I is pBR322 plasmid DNA [Thapa 2011]; usage of a 3'-end radiolabeled DNA substrate, a 117-bp DNA oligonucleotide [Peterson 2011]; substrate is negatively supercoiled pBR322 plasmid DNA [Arjmand 2010]; substrate is negatively and positively supercoiled pBR322 DNA. Topoisomerase I removes positive superhelical twists about 10fold faster than it does negative superhelical twists [Gentry 2011]; substrate is supercoiled plasmid DNA, and oligonucleotide substrate CL14 , 5'-GAAAAAAGACTTAG-3', annealed with CP25 complementary strand (5'-TAAAAATTTTTCTAAGTCTTTTTTC-3)', that is 5'-phosphorylated with unlabelled ATP [Arno 2013]; enzyme substrates are S(hTopI)Id16, S(PosC)Id33, and fluorescently labeled detection oligonucleotides ID16-TAMRA and ID33-6FAM [Proszek 2013]; supercoiled plasmid DNA pBR322 -> relaxed plasmid DNA pBR322 [Tian 2018]; supercoiled plasmid pBR322 DNA -> relaxed plasmid pBR322 DNA [Ang 2016, Wu 2018]; 117-base pair DNA oligonucleotide -> ? [Yu 2015]; relaxed pBR322 DNA -> ? [Yu 2015]; supercoiled pBR322 DNA -> ? [Yu 2015]; negatively supercoiled pHC624 plasmid DNA -> relaxed pHC624 plasmid DNA [Wright 2015]; supercoiled plasmid pBAD-GFPuv -> ? [Ranjan 2017]; the enzyme recruits Sir2p to the rDNA [D'Alfonso 2016]; supercoiled pBR322 plasmid DNA -> relaxed pBR322 plasmid DNA [Xin 2017, Chan 2018]
Cofactors in Homo sapiens: cyclin [Ambrosini 2008]
Metals and ions in Homo sapiens: Mg2+ (active also in absence of Mg2+, but with 5fold to 50fold reduced activity) [Liu 1983]; Mg2+ (active in absence of Mg2+) [Gellert 1981]; Mg2+ (no requirement for Mg2+) [Suzuki 1989]; Mg2+ (dependent on, low concentrations of MgCl2 are sufficient to obtain efficient catalysis) [Goulaouic 1999]; Mg2+ [Lebedeva 2009, Cinelli 2009, Thapa 2010, Shuai 2009, Chan 2009, Malina 2009, Fiorani 2009]; Mg2+ (required) [You 2009, Karki 2010, Peterson 2011, Arjmand 2010, Arno 2013]; synthesis of 2,4-diaryl chromenopyridines and evaluation of their topoisomerase I inhibitory activity, cytotoxicity, and structure-activity relationship, overview. 2-Furyl or 2-thienyl at 2- or 4-position of central pyridine is crucial in displaying topo I or II inhibitory activity and cytotoxicity [Thapa 2011]
Activators (+) in Homo sapiens: histone H1 (stimulates) [Liu 1983]; Nonhistone HMG proteins (stimulates) [Liu 1983]; glycerol (high concentrations increase the efficiency of the DNA relaxation reaction) [Goulaouic 1999]; antimycin A [Sordet 2008]; BH3I-2' [Sordet 2008]; tumor necrosis factor-related apoptosis-inducing ligand (TRAIL) [Sordet 2008]; D-galactose [Sirikantaramas 2008]; D-glucose [Sirikantaramas 2008]; 1-ethylKuQuinone (synthesis of the pentacyclic-diquinoid synthetic compound, overview. It efficiently inhibits the cleavage step of the enzyme reaction fitting well into the catalytic site. When incubated with the binary topoisomerase-DNA cleaved complex, the compound helps the enzyme to remove itself from the cleaved DNA and close the DNA gap, increasing the religation rate. The compound also induces the religation of the stalled enzyme-camptothecin-DNA ternary complex. The religation enhancement is due to the presence on the compound of two oxygen atoms that act as hydrogen acceptors. This property facilitates the deprotonation of the 5 DNA end. Docking and molecular modeling, overview) [Arno 2013]
Inhibitors (-) in Homo sapiens: heparin [Liu 1983]; camptothecins [Suzuki 1989]; Heliquinomycin (at 0.1 mg/ml) [Chino 1998]; 7-ethyl-10-[4-(1-piperidino)-1-piperidino]-carbonyloxy-camptothecin (strong synergism between irinotecan and 5-fluorouracil) [Guichard 1998]; N-[2-(Dimethylamino)ethyl]carboxamide derivatives of fused tetracyclic quinolines and quinoxalines [Deady 1997]; N-[2-(Dimethylamino)ethyl]acridine-4-carboxamide [Spicer 1997]; Aminocatechol A-3253 (Candida enzyme is more susceptible than the human enzyme) [Fostel 1995]; isodiospyrin (inhibits by direct binding to htopo I, inhibits relexation activity and kinase activity, antagonizes camptothecin-induced DNA cleavage by htopo I) [Ting 2003]; 1-ethoxycarbonyl-naphthoquinone-[2,3-d]indolizidine-6,11-dione (0.1 mg/ml, 4.1% inhibition of relaxation) [Park 2003]; 2-Amino-1-(1-benzyl-piperidin-4-yl)-4,9-dioxo-3a,4,9,9a-tetrahydro-1H-benzo[f]indole-3-carboxylic acid ethyl ester (0.1 mg/ml, 4.1% inhibition of relaxation) [Park 2003]; 2-Amino-1-(2-bromo-ethyl)-4,9-dioxo-3a,4,9,9a-tetrahydro-1H-benzo[f]indole-3-carboxylic acid ethyl ester (0.1 mg/ml, 58.7% inhibition of relaxation) [Park 2003]; 2-Amino-1-(2-hydroxy-ethyl)-4,9-dioxo-3a,4,9,9a-tetrahydro-1H-benzo[f]indole-3-carboxylic acid ethyl ester (0.1 mg/ml, 27.3% inhibition of relaxation) [Park 2003]; 2-Amino-1-(4-amino-phenyl)-4,9-dioxo-3a,4,9,9a-tetrahydro-1H-benzo[f]indole-3-carboxylic acid ethyl ester (0.1 mg/ml, 9.4% inhibition of relaxation) [Park 2003]; 2-Amino-1-(4-fluoro-phenyl)-4,9-dioxo-3a,4,9,9a-tetrahydro-1H-benzo[f]indole-3-carboxylic acid ethyl ester (0.1 mg/ml, 67.8% inhibition of relaxation) [Park 2003]; 2-Amino-1-benzyl-4,9-dioxo-3a,4,9,9a-tetrahydro-1H-benzo[f]indole-3-carboxylic acid ethyl ester (0.1 mg/ml, 15.7% inhibition of relaxation) [Park 2003]; 2-Amino-1-cyclohexyl-4,9-dioxo-3a,4,9,9a-tetrahydro-1H-benzo[f]indole-3-carboxylic acid ethyl ester (0.1 mg/ml, 12.2% inhibition of relaxation) [Park 2003]; 2-Amino-1-isopropyl-4,9-dioxo-3a,4,9,9a-tetrahydro-1H-benzo[f]indole-3-carboxylic acid ethyl ester (0.1 mg/ml, 8.6% inhibition of relaxation) [Park 2003]; 2-amino-3-ethoxycarbonyl-N-(4-fluorophenyl)benz[f]indole-4,9-dione (potent inhibitor) [Park 2003]; 2-amino-3-ethoxycarbonyl-N-methyl-benz[f]indole-4,9-dione (0.1 mg/ml, 5.6% inhibition of relaxation) [Park 2003]; 2-Amino-4,9-dioxo-1-p-tolyl-3a,4,9,9a-tetrahydro-1H-benzo[f]indole-3-carboxylic acid ethyl ester (0.1 mg/ml, 4.3% inhibition of relaxation) [Park 2003]; 2-Amino-4,9-dioxo-1-phenyl-3a,4,9,9a-tetrahydro-1H-benzo[f]indole-3-carboxylic acid ethyl ester (0.1 mg/ml, 2.9% inhibition of relaxation) [Park 2003]
Inhibitors (-) in Homo sapiens: 2-hydroxy-3-ethoxycarbonyl-N-(3,4-dimethylphenyl)-benz[f]indole-4,9-dione (0.1 mg/ml, 6.6% inhibition of relaxation) [Park 2003]; 2'-(4-ethoxyphenyl)-5-(4-methylpiperazinyl)-2,5'-bi-1H-benzimidazole (reversibly traps enzyme cleavage complexes with a different and more specific sequence selectivity) [Meng 2003]; 2'-(4-hydroxyphenyl)-5-(4-methylpiperazinyl)-2,5'-bi-1H-benzimidazole (reversibly traps enzyme cleavage complexes with a different and more specific sequence selectivity) [Meng 2003]; 6-N-(1-hydroxymethyl-2-hydroxy)ethylamino-12,13-dihydro-2,10-dihydroxy-13-(beta-D-glucopyranosyl)-5H-indolo[2,3-a]-pyrrolo[3,4-c]-carbazole-5,6(6H)-dione (also effective against cancer cells with P-glycoprotein-mediated resistance to adriamycin or taxol) [Meng 2003]; 6-N-formylamino-12,13-dihydro-1,11-dihydroxy-13-(beta-D-glucopyranosyl)-5G-indolo(2,3-a)pyrrolo(3,4-c)carbarole-5,7(6H)-dione (more potent than camptothecin for inhibiting the top1-mediated religation step) [Meng 2003]; dihydrobenzo[a]acridines [Meng 2003]; ecteinascidin 743 [Meng 2003]; non-camptothecin DNA topoisomerase I inhibitors in cancer therapy [Meng 2003]; NSC 314622 (cytotoxicity results of its direct action upon topoisomerase 1 in cells) [Meng 2003]; NU/ICRF 505 [Meng 2003]; phthalascidin [Meng 2003]; KCl (above 100 mM) [Goulaouic 1999]; NaCl (above 100 mM) [Goulaouic 1999]; Tax oncoprotein (from HTLV-1, inhibits DNA binding of topoisomerase I, which is the first step of the reaction catalyzed by the enzyme) [Suzuki 2000]; 20(S)-camptothecin [Rahier 2005]; 20-mercaptocamptothecin weak [Rahier 2005]; 10,21-dimercaptocamptothecin is not cytotoxic [Rahier 2005]; camptothecin [Soe 2006, Nagarajan 2006a, Nagarajan 2006b, Zhang 2008, Froehlich 2008, Zhai 2008, Cheng 2008a, Li 2009, Cheng 2008b, Han 2008, Beretta 2008, Hackbarth 2008, Sordet 2008, Cinelli 2008, Losasso 2008, Chillemi 2008, Sirikantaramas 2008, Galvez-Peralta 2009, Cho 2009, Cinelli 2009, You 2009, Malina 2009, Karki 2010, Arlt 2010, Jun 2011]; camptothecin [Thapa 2011, Peterson 2011, Gentry 2011, Conda-Sheridan 2013, Gongora 2011, Drwal 2011, Cortopassi 2014, Yu 2015, Kumar 2014, Wright 2015, Jensen 2016, D'Alfonso 2016, Xin 2017, Chan 2018, Gokduman 2016]; to get a rough estimate of the preferred distance between two htopoI molecules a deoxyoligonucleotide with a defined length covalently attached (190 nts, the so-called suicide substrate L193s). Labelling of DNA attached to htopoI with 32P to determine the size of the attached DNA fragment more precisely [Soe 2006]
Inhibitors (-) in Homo sapiens: 20-thio camptothecin (analogue of camptothecin, inhibit a modified human topoisomerase I) [Gao 2006]; camptothecin (anticancer agent camptothecin (CPT)) [Gao 2006]; camptothecin (class I topoisomerase poison. Pentacyclic natural alkaloid produced by the plant Camptotheca accuminata) [Reguera 2006]; pyridoxal [Christmann-Franck 2007]; pyridoxal 5'-diphospho-5'-adenosine [Christmann-Franck 2007]; pyridoxal 5'-phosphate (competitive inhibitor of Candida guilliermondii topoisomerase I) [Christmann-Franck 2007]; 4-(furan-3-yl)-6-(thiophene-2-yl)-[2,4']-bipyridyl (shows moderate topoisomerase I inhibitory activities when compared to camptothecin) [Basnet 2007]; 4-(furan-3-yl)-6-(thiophene-3-yl)-[2,4']-bipyridyl (shows moderate topoisomerase I inhibitory activities when compared to camptothecin) [Basnet 2007]; 4-(thiophene-3-yl)-6-(thiophene-2-yl)-[2,2']-bipyridyl (shows significant topoisomerase I inhibitory activities at 20 microM and 100 microM concentration) [Basnet 2007]; 4-(thiophene-3-yl)-6-(thiophene-2-yl)-[2,4']-bipyridyl (shows significant topoisomerase I inhibitory activities at 20 microM and 100 microM concentration) [Basnet 2007]; 6'-(thiophene-2-yl)-[3,4',2',4'']-terpyridine (shows moderate topoisomerase I inhibitory activities when compared to camptothecin) [Basnet 2007]; 6'-(thiophene-2-yl)-[4,2',4',4'']-terpyridine (shows moderate topoisomerase I inhibitory activities when compared to camptothecin) [Basnet 2007]; 6-(furan-2-yl)-4-(furan-3-yl)-[2,2']-bipyridyl (shows moderate topoisomerase I inhibitory activities when compared to camptothecin) [Basnet 2007]; 6-(furan-2-yl)-4-(furan-3-yl)-[2,4']-bipyridyl (shows moderate topoisomerase I inhibitory activities when compared to camptothecin) [Basnet 2007]; 6-(furan-2-yl)-4-(thiophene-2-yl)-[2,4']-bipyridyl (shows significant topoisomerase I inhibitory activities at 20 microM and 100 microM concentration) [Basnet 2007]; 6-(furan-2-yl)-4-(thiophene-3-yl)-[2,4']-bipyridyl (shows moderate topoisomerase I inhibitory activities when compared to camptothecin) [Basnet 2007]; 6-(furan-2-yl)-[3,4',2',4'']-terpyridine (shows significant topoisomerase I inhibitory activities at 20 microM and 100 microM concentration) [Basnet 2007]; camptothecin (Topoisomerase I inhibitor added for measuring the inhibition of DNA relaxation) [Basnet 2007]; 10-methoxy-9-{2-[(2,9,10-trimethoxy-5,6-dihydroisoquino[3,2-a]isoquinolinium-3-yl)oxy]ethoxy}[1,3]dioxolo[4,5-g]isoquino[3,2-a]isoquinolin-7-ium dichloride (synthetic protoberberine alkaloid, highly active) [Qin 2007]

References:
[Liu 1983] Liu, L.F. HeLa topoisomerase I (1983), Methods Enzymol., 100, 133-137.
[Hyder 1986] Hyder, S.M.; Baldi, A.; Crespi, M.; Wittliff, J.L. Rapid purification of topoisomerase I from human breast cancer cells by high-performance liquid chromatography (1986), J. Chromatogr., 359, 433-447.
[Gellert 1981] Gellert, M. DNA topoisomerases (1981), Annu. Rev. Biochem., 50, 879-910.
[Suzuki 1989] Suzuki, M.; Takagi, E.; Kojima, K.; Izuta, S.; Yoshida, S. Rapid purification and structural study of DNA topoisomerase I from human Burkitt lymphoma Raji cells (1989), J. Biochem., 106, 742-744.
[Knudsen 1996] Knudsen, B.R.; Straub, T.; Boege, F. Separation and functional analysis of eukaryotic DNA topoisomerases by chromatography and electrophoresis (1996), J. Chromatogr., 684, 307-321.
[Chino 1998] Chino, M.; Nishikawa, K.; Yamada, A.; Ohsone, M.; Sawa, T.; Hanaoka, F.; Ishizuka, M.; Takeuchi, T. Effect of a novel antibiotic, heliquinomycin, on DNA helicase and cell growth (1998), J. Antibiot., 51, 480-486.
[Guichard 1998] Guichard, S.; Hennebelle, I.; Bugat, R.; Canal, P. Cellular interactions of 5-fluorouracil and the camptothecin analogue CPT-11 (irinotecan) in human colorectal carcinoma cell line (1998), Biochem. Pharmacol., 55, 667-676.
[Deady 1997] Deady, L.W.; Kaye, A.J.; Finlay, G.J.; Baguley, B.C.; Denny, W.A. Synthesis and antitumor properties of N-[2-(dimethylamino)ethyl]carboxamide derivatives of fused tetracyclic quinolines and quinoxalines: a new class of putative topoisomerase inhibitors (1997), J. Med. Chem., 40, 2040-2046.
[Spicer 1997] Spicer, J.A.; Gamage, S.A.; Atwell, G.J.; Finlay, G.J.; Baguley, B.C.; Denny, W.A. Structure-activity relationships for acridine-substituted analogues of the mixed topoisomerase I/II inhibitor N-[2-dimethylamino)ethyl]acridine-4-carboxamide (1997), J. Med. Chem., 40, 1919-1929.
[Lanza 1996] Lanza, A.; Tornaletti, S.; Rodolfo, C.; Scanavini, M.C.; Pedrini, A.M. Human DNA topoisomerase I-mediated cleavages stimulated by ultraviolet light-induced DNA damage (1996), J. Biol. Chem., 271, 6978-6986.
[Fostel 1995] Fostel, J.; Montgomery, D. Identification of the aminocatechol A-3253 as an in vitro poison of DNA topoisomerase I from Candida albicans (1995), Antimicrob. Agents Chemother., 39, 586-592.
[Ting 2003] Ting, C.Y.; Hsu, C.T.; Hsu, H.T.; Su, J.S.; Chen, T.Y.; Tarn, W.Y.; Kuo, Y.H.; Whang-Peng, J.; Liu, L.F.; Hwang, J. Isodiospyrin as a novel human DNA topoisomerase I inhibitor (2003), Biochem. Pharmacol., 66, 1981-1991.
[Park 2003] Park, H.J.; Lee, H.J.; Lee, E.J.; Hwang, H.J.; Shin, S.H.; Suh, M.E.; Kim, C.; Kim, H.J.; Seo, E.K.; Lee, S.K. Cytotoxicity and DNA topoisomerase inhibitory activity of benz[f]indole-4,9-dione analogs (2003), Biosci. Biotechnol. Biochem., 67, 1944-1949.
[Meng 2003] Meng, L.H.; Liao, Z.Y.; Pommier, Y. Non-camptothecin DNA topoisomerase I inhibitors in cancer therapy (2003), Curr. Top. Med. Chem., 3, 305-320.
[Hotoda 2000] Hotoda, N.; Hanai, R. Characterization of recombinant human DNA topoisomerase IIIalpha activity expressed in yeast (2000), J. Biochem., 127, 1109-1113.
[Goulaouic 1999] Goulaouic, H.; Roulon, T.; Flamand, O.; Grondard, L.; Lavelle, F.; Riou, J.F. Purification and characterization of human DNA topoisomerase IIIalpha (1999), Nucleic Acids Res., 27, 2443-2450.
[Suzuki 2000] Suzuki, T.; Uchida-Toita, M.; Andoh, T.; Yoshida, M. HTLV-1 tax oncoprotein binds to DNA topoisomerase I and inhibits its catalytic activity (2000), Virology, 270, 291-298.
[Rahier 2005] Rahier, N.J.; Eisenhauer, B.M.; Gao, R.; Thomas, S.J.; Hecht, S.M. On the role of E-ring oxygen atoms in the binding of camptothecin to the topoisomerase I-DNA covalent binary complex (2005), Bioorg. Med. Chem., 13, 1381-1386.
[Chillemi 2004] Chillemi, G.; Redinbo, M.; Bruselles, A.; Desideri, A. Role of the linker domain and the 203-214 N-terminal residues in the human topoisomerase I DNA complex dynamics (2004), Biophys. J., 87, 4087-4097.
[Soe 2006] Soe, K.; Hartung, S.; Grosse, F. Human topoisomerase I forms double cleavage complexes on natural DNA (2006), Biochem. Biophys. Res. Commun., 349, 178-185.
[Gao 2006] Gao, R.; Zhang, Y.; Dedkova, L.; Choudhury, A.K.; Rahier, N.J.; Hecht, S.M. Effects of modification of the active site tyrosine of human DNA topoisomerase I (2006), Biochemistry, 45, 8402-8410.
[Reguera 2006] Reguera, R.M.; Redondo, C.M.; Gutierrez de Prado, R.; Perez-Pertejo, Y.; Balana-Fouce, R. DNA topoisomerase I from parasitic protozoa: a potential target for chemotherapy (2006), Biochim. Biophys. Acta, 1759, 117-131.
[Christmann-Franck 2007] Christmann-Franck, S.; Fermandjian, S.; Mirambeau, G.; Der Garabedian, P.A. Molecular modelling studies on the interactions of human DNA topoisomerase IB with pyridoxal-compounds (2007), Biochimie, 89, 468-473.
[Basnet 2007] Basnet, A.; Thapa, P.; Karki, R.; Na, Y.; Jahng, Y.; Jeong, B.S.; Jeong, T.C.; Lee, C.S.; Lee, E.S. 2,4,6-Trisubstituted pyridines: Synthesis, topoisomerase I and II inhibitory activity, cytotoxicity, and structure-activity relationship (2007), Bioorg. Med. Chem., 15, 4351-4359.
[Qin 2007] Qin, Y.; Pang, J.Y.; Chen, W.H.; Zhao, Z.Z.; Liu, L.; Jiang, Z.H. Inhibition of DNA topoisomerase I by natural and synthetic mono- and dimeric protoberberine alkaloids (2007), Chem. Biodivers., 4, 481-487.
[Nagarajan 2006a] Nagarajan, M.; Morrell, A.; Antony, S.; Kohlhagen, G.; Agama, K.; Pommier, Y.; Ragazzon, P.A.; Garbett, N.C.; Chaires, J.B.; Hollingshead, M.; Cushman, M. Synthesis and biological evaluation of bisindenoisoquinolines as topoisomerase I inhibitors (2006), J. Med. Chem., 49, 5129-5140.
[Nagarajan 2006b] Nagarajan, M.; Morrell, A.; Ioanoviciu, A.; Antony, S.; Kohlhagen, G.; Agama, K.; Hollingshead, M.; Pommier, Y.; Cushman, M. Synthesis and evaluation of indenoisoquinoline topoisomerase I inhibitors substituted with nitrogen heterocycles (2006), J. Med. Chem., 49, 6283-6289.
[Hede 2007] Hede, M.S.; Petersen, R.L.; Froehlich, R.F.; Krueger, D.; Andersen, F.F.; Andersen, A.H.; Knudsen, B.R. Resolution of Holliday junction substrates by human topoisomerase I (2007), J. Mol. Biol., 365, 1076-1092.
[Zhang 2008] Zhang, H.; Pommier, Y. Mitochondrial topoisomerase I sites in the regulatory D-loop region of mitochondrial DNA (2008), Biochemistry, 47, 11196-11203.
[Froehlich 2008] Froehlich, R.F.; Juul, S.; Nielsen, M.B.; Vinther, M.; Veigaard, C.; Hede, M.S.; Andersen, F.F. Identification of a minimal functional linker in human topoisomerase I by domain swapping with Cre recombinase (2008), Biochemistry, 47, 7127-7136.
[Zhai 2008] Zhai, B.; Shuai, L.; Yang, L.; Weng, X.; Wu, L.; Wang, S.; Tian, T.; Wu, X.; Zhou, X.; Zheng, C. Octa-substituted anionic porphyrins: topoisomerase I inhibition and tumor cell apoptosis induction (2008), Bioconjug. Chem., 19, 1535-1542.
[Cheng 2008a] Cheng, Y.; An, L.K.; Wu, N.; Wang, X.D.; Bu, X.Z.; Huang, Z.S.; Gu, L.Q. Synthesis, cytotoxic activities and structure-activity relationships of topoisomerase I inhibitors: indolizinoquinoline-5,12-dione derivatives (2008), Bioorg. Med. Chem., 16, 4617-4625.
[Li 2009] Li, Z.; Zhai, F.; Zhao, L.; Guo, Q.; You, Q. Design and synthesis of N-methylmaleimide indolocarbazole bearing modified 2-acetamino acid moieties as Topoisomerase I inhibitors (2009), Bioorg. Med. Chem. Lett., 19, 406-409.
[Ambrosini 2008] Ambrosini, G.; Seelman, S.L.; Qin, L.X.; Schwartz, G.K. The cyclin-dependent kinase inhibitor flavopiridol potentiates the effects of topoisomerase I poisons by suppressing Rad51 expression in a p53-dependent manner (2008), Cancer Res., 68, 2312-2320.
[Cheng 2008b] Cheng, X.; Wang, D.; Jiang, L.; Yang, D.; Chem. Biodivers. 5, 1335-1344 (2008) DNA topoisomerase I inhibitory alkaloids from Corydalis saxicola
[Han 2008] Han, H.J.; Tan, N.H.; Zeng, G.Z.; Fan, J.T.; Huang, H.Q.; Ji, C.J.; Jia, R.R.; Zhao, Q.S.; Zhang, Y.J.; Hao, X.J.; Wang, L.Q. Natural inhibitors of DNA topoisomerase I with cytotoxicities (2008), Chem. Biodivers., 5, 1364-1368.
[Beretta 2008] Beretta, G.L.; Perego, P.; Zunino, F. Targeting topoisomerase I: molecular mechanisms and cellular determinants of response to topoisomerase I inhibitors (2008), Expert Opin. Ther. Targets, 12, 1243-1256.
[Hackbarth 2008] Hackbarth, J.S.; Galvez-Peralta, M.; Dai, N.T.; Loegering, D.A.; Peterson, K.L.; Meng, X.W.; Karnitz, L.M.; Kaufmann, S.H. Mitotic phosphorylation stimulates DNA relaxation activity of human topoisomerase I (2008), J. Biol. Chem., 283, 16711-16722.
[Sordet 2008] Sordet, O.; Goldman, A.; Redon, C.; Solier, S.; Rao, V.A.; Pommier, Y. Topoisomerase I requirement for death receptor-induced apoptotic nuclear fission (2008), J. Biol. Chem., 283, 23200-23208.
[Cinelli 2008] Cinelli, M.A.; Morrell, A.; Dexheimer, T.S.; Scher, E.S.; Pommier, Y.; Cushman, M. Design, synthesis, and biological evaluation of 14-substituted aromathecins as topoisomerase I inhibitors (2008), J. Med. Chem., 51, 4609-4619.
[Losasso 2008] Losasso, C.; Cretaio, E.; Fiorani, P.; DAnnessa, I.; Chillemi, G.; Benedetti, P. A single mutation in the 729 residue modulates human DNA topoisomerase IB DNA binding and drug resistance (2008), Nucleic Acids Res., 36, 5635-5644.
[Chillemi 2008] Chillemi, G.; DAnnessa, I.; Fiorani, P.; Losasso, C.; Benedetti, P.; Desideri, A. Thr729 in human topoisomerase I modulates anti-cancer drug resistance by altering protein domain communications as suggested by molecular dynamics simulations (2008), Nucleic Acids Res., 36, 5645-5651.
[Sirikantaramas 2008] Sirikantaramas, S.; Yamazaki, M.; Saito, K. Mutations in topoisomerase I as a self-resistance mechanism coevolved with the production of the anticancer alkaloid camptothecin in plants (2008), Proc. Natl. Acad. Sci. USA, 105, 6782-6786.
[Pham 2009] Pham, M.H.; Kondapalli, N.; Reckord, C.L.; Foglesong, P.D. Interleukin-2 induces the activities of DNA topoisomerase I and DNA topoisomerase II in HuT 78 cells (2009), Biochem. Biophys. Res. Commun., 390, 577-580.
[Lebedeva 2009] Lebedeva, N.A.; Rechkunova, N.I.; Agama, K.; Pommier, Y.; Lavrik, O.I. Interaction of DNA topoisomerase 1 with DNA intermediates and proteins of base excision repair (2009), Biochemistry (Moscow), 74, 1278-1284.
[Galvez-Peralta 2009] Galvez-Peralta, M.; Hackbarth, J.S.; Flatten, K.S.; Kaufmann, S.H.; Hiasa, H.; Xing, C.; Ferguson, D.M. On the role of topoisomerase I in mediating the cytotoxicity of 9-aminoacridine-based anticancer agents (2009), Bioorg. Med. Chem. Lett., 19, 4459-4462.
[Chua 2009] Chua, S.; Quek, N.; Li, M.; Ng, M.; Yuan, W.; Chua, M.; Guo, J.; Koh, L.; Ye, R.; Li, T. Nick-containing oligonucleotides as human topoisomerase I inhibitors (2009), Bioorg. Med. Chem. Lett., 19, 618-623.
[Cho 2009] Cho, H.J.; Jung, M.J.; Kwon, Y.; Na, Y. Oxiranylmethyloxy or thiiranylmethyloxy-azaxanthones and -acridone analogues as potential topoisomerase I inhibitors (2009), Bioorg. Med. Chem. Lett., 19, 6766-6769.
[Cinelli 2009] Cinelli, M.A.; Cordero, B.; Dexheimer, T.S.; Pommier, Y.; Cushman, M. Synthesis and biological evaluation of 14-(aminoalkyl-aminomethyl)aromathecins as topoisomerase I inhibitors: investigating the hypothesis of shared structure-activity relationships (2009), Bioorg. Med. Chem., 17, 7145-7155.
[Thapa 2010] Thapa, P.; Karki, R.; Thapa, U.; Jahng, Y.; Jung, M.J.; Nam, J.M.; Na, Y.; Kwon, Y.; Lee, E.S. 2-Thienyl-4-furyl-6-aryl pyridine derivatives: synthesis, topoisomerase I and II inhibitory activity, cytotoxicity, and structure-activity relationship study (2010), Bioorg. Med. Chem., 18, 377-386.
[Shuai 2009] Shuai, L.; Wang, S.; Zhang, L.; Fu, B.; Zhou, X. Cationic porphyrins and analogues as new DNA topoisomerase I and II inhibitors (2009), Chem. Biodivers., 6, 827-837.
[You 2009] You, Q.D.; Li, Z.Y.; Huang, C.H.; Yang, Q.; Wang, X.J.; Guo, Q.L.; Chen, X.G.; He, X.G.; Li, T.K.; Chern, J.W. Discovery of a novel series of quinolone and naphthyridine derivatives as potential topoisomerase I inhibitors by scaffold modification (2009), J. Med. Chem., 52, 5649-5661.
[Chan 2009] Chan, A.; Chang, W.; Chen, L.; Lee, C.; Chen, C.; Lin, C.; Hwang, J. Evodiamine stabilizes topoisomerase I-DNA cleavable complex to inhibit topoisomerase I activity (2009), Molecules, 14, 1342-1352.
[Malina 2009] Malina, J.; Vrana, O.; Brabec, V. Mechanistic studies of the modulation of cleavage activity of topoisomerase I by DNA adducts of mono- and bi-functional PtII complexes (2009), Nucleic Acids Res., 37, 5432-5442.
[Fiorani 2009] Fiorani, P.; Tesauro, C.; Mancini, G.; Chillemi, G.; D'Annessa, I.; Graziani, G.; Tentori, L.; Muzi, A.; Desideri, A. Evidence of the crucial role of the linker domain on the catalytic activity of human topoisomerase I by experimental and simulative characterization of the Lys681Ala mutant (2009), Nucleic Acids Res., 37, 6849-6858.
[Szklarczyk 2009] Szklarczyk, O.; Staron, K.; Cieplak, M. Native state dynamics and mechanical properties of human topoisomerase I within a structure-based coarse-grained model (2009), Proteins, 77, 420-431.
[Karki 2010] Karki, R.; Thapa, P.; Kang, M.J.; Jeong, T.C.; Nam, J.M.; Kim, H.L.; Na, Y.; Cho, W.J.; Kwon, Y.; Lee, E.S. Synthesis, topoisomerase I and II inhibitory activity, cytotoxicity, and structure-activity relationship study of hydroxylated 2,4-diphenyl-6-aryl pyridines (2010), Bioorg. Med. Chem., 18, 3066-3077.
[Khadka 2011] Khadka, D.B.; Le, Q.M.; Yang, S.H.; Van, H.T.; Le, T.N.; Cho, S.H.; Kwon, Y.; Lee, K.T.; Lee, E.S.; Cho, W.J. Design, synthesis and docking study of 5-amino substituted indeno[1,2-c]isoquinolines as novel topoisomerase I inhibitors (2011), Bioorg. Med. Chem., 19, 1924-1929.
[Shi 2011] Shi, W.; Marcus, S.L.; Lowary, T.L. Cytotoxicity and topoisomerase I/II inhibition of glycosylated 2-phenyl-indoles, 2-phenyl-benzo[b]thiophenes and 2-phenyl-benzo[b]furans (2011), Bioorg. Med. Chem., 19, 603-612.
[Jeong 2011] Jeong, B.; Choi, H.; Thapa, P.; Karki, R.; Lee, E.; Nam, J.; Na, Y.; Ha, E.; Kwon, Y.; Lee, E. Synthesis, topoisomerase I and II inhibitory activity, cytotoxicity, and structure-activity relationship study of rigid analogues of 2,4,6-trisubstituted pyridine containing 5,6-dihydrobenzo[h]quinoline moiety (2011), Bull. Korean Chem. Soc., 32, 303-306.
[Arlt 2010] Arlt, M.F.; Glover, T.W. Inhibition of topoisomerase I prevents chromosome breakage at common fragile sites (2010), DNA Repair, 9, 678-689.
[Jun 2011] Jun, K.Y.; Lee, E.Y.; Jung, M.J.; Lee, O.H.; Lee, E.S.; Park Choo, H.Y.; Na, Y.; Kwon, Y. Synthesis, biological evaluation, and molecular docking study of 3-(3-heteroatom substituted-2-hydroxy-1-propyloxy) xanthone analogues as novel topoisomerase IIalpha catalytic inhibitor (2011), Eur. J. Med. Chem., 46, 1964-1971.
[Thapa 2011] Thapa, U.; Thapa, P.; Karki, R.; Yun, M.; Choi, J.H.; Jahng, Y.; Lee, E.; Jeon, K.H.; Na, Y.; Ha, E.M.; Cho, W.J.; Kwon, Y.; Lee, E.S. Synthesis of 2,4-diaryl chromenopyridines and evaluation of their topoisomerase I and II inhibitory activity, cytotoxicity, and structure-activity relationship (2011), Eur. J. Med. Chem., 46, 3201-3209.
[Peterson 2011] Peterson, K.E.; Cinelli, M.A.; Morrell, A.E.; Mehta, A.; Dexheimer, T.S.; Agama, K.; Antony, S.; Pommier, Y.; Cushman, M. Alcohol-, diol-, and carbohydrate-substituted indenoisoquinolines as topoisomerase I inhibitors: investigating the relationships involving stereochemistry, hydrogen bonding, and biological activity (2011), J. Med. Chem., 54, 4937-4953.
[Arjmand 2010] Arjmand, F.; Muddassir, M. Design and synthesis of heterobimetallic topoisomerase I and II inhibitor complexes: In vitro DNA binding, interaction with 5'-GMP and 5'-TMP and cleavage studies (2010), J. Photochem. Photobiol. B, 101, 37-46.
[Gentry 2011] Gentry, A.C.; Juul, S.; Veigaard, C.; Knudsen, B.R.; Osheroff, N. The geometry of DNA supercoils modulates the DNA cleavage activity of human topoisomerase I (2011), Nucleic Acids Res., 39, 1014-1022.
[Arno 2013] Arno, B.; Coletta, A.; Tesauro, C.; Zuccaro, L.; Fiorani, P.; Lentini, S.; Galloni, P.; Conte, V.; Floris, B.; Desideri, A. A small organic compound enhances the religation reaction of human topoisomerase I and identifies crucial elements for the religation mechanism (2013), Biosci. Rep., 33, e00025.
[Conda-Sheridan 2013] Conda-Sheridan, M.; Reddy, P.V.; Morrell, A.; Cobb, B.T.; Marchand, C.; Agama, K.; Chergui, A.; Renaud, A.; Stephen, A.G.; Bindu, L.K.; Pommier, Y.; Cushman, M. Synthesis and biological evaluation of indenoisoquinolines that inhibit both tyrosyl-DNA phosphodiesterase I (Tdp1) and topoisomerase I (Top1) (2013), J. Med. Chem., 56, 182-200.
[Gongora 2011] Gongora, C.; Vezzio-Vie, N.; Tuduri, S.; Denis, V.; Causse, A.; Auzanneau, C.; Collod-Beroud, G.; Coquelle, A.; Pasero, P.; Pourquier, P.; Martineau, P.; Del Rio, M. New topoisomerase I mutations are associated with resistance to camptothecin (2011), Mol. Cancer, 10, 64.
[Drwal 2011] Drwal, M.N.; Agama, K.; Wakelin, L.P.; Pommier, Y.; Griffith, R. Exploring DNA topoisomerase I ligand space in search of novel anticancer agents (2011), PLoS ONE, 6, e25150.
[Cortopassi 2014] Cortopassi, W.A.; Penna-Coutinho, J.; Aguiar, A.C.; Pimentel, A.S.; Buarque, C.D.; Costa, P.R.; Alves, B.R.; Franca, T.C.; Krettli, A.U. Theoretical and experimental studies of new modified isoflavonoids as potential inhibitors of topoisomerase I from Plasmodium falciparum (2014), PLoS ONE, 9, e91191.
[Proszek 2013] Proszek, J.; Roy, A.; Jakobsen, A.K.; Fr?hlich, R.; Knudsen, B.R.; Stougaard, M. Topoisomerase I as a biomarker: detection of activity at the single molecule level (2013), Sensors, 14, 1195-1207.
[Tian 2018] Tian, Q.T.; Ding, C.Y.; Song, S.S.; Wang, Y.Q.; Zhang, A.; Miao, Z.H. New tanshinone I derivatives S222 and S439 similarly inhibit topoisomerase I/II but reveal different p53-dependency in inducing G2/M arrest and apoptosis (2018), Biochem. Pharmacol., 154, 255-264 .
[Ang 2016] Ang, R.; Teoh, L.; Chan, M.; Miswan, N.; Khoo, B. Comparing the expression of human DNA topoisomerase I in KM71H and X33 strains of Pichia pastoris (2016), Electron. J. Biotechnol., 21, 9-17 .
[Yu 2015] Yu, L.M.; Zhang, X.R.; Li, X.B.; Yang, Y.; Wei, H.Y.; He, X.X.; Gu, L.Q.; Huang, Z.S.; Pommier, Y.; An, L.K. Synthesis and biological evaluation of 6-substituted indolizinoquinolinediones as catalytic DNA topoisomerase I inhibitors (2015), Eur. J. Med. Chem., 101, 525-533 .
[Wu 2018] Wu, G.; Qi, X.; Mo, X.; Yu, G.; Wang, Q.; Zhu, T.; Gu, Q.; Liu, M.; Li, J.; Li, D. Structure-based discovery of cytotoxic dimeric tetrahydroxanthones as potential topoisomerase I inhibitors from a marine-derived fungus (2018), Eur. J. Med. Chem., 148, 268-278 .
[Kumar 2014] Kumar, A.; Bora, U. Molecular docking studies of curcumin natural derivatives with DNA topoisomerase I and II-DNA complexes (2014), Interdiscip. Sci. Comput. Life Sci., 6, 285-291 .
[Wright 2015] Wright, C.M.; van der Merwe, M.; DeBrot, A.H.; Bjornsti, M.A. DNA topoisomerase I domain interactions impact enzyme activity and sensitivity to camptothecin (2015), J. Biol. Chem., 290, 12068-12078 .
[Jensen 2016] Jensen, N.F.; Agama, K.; Roy, A.; Smith, D.H.; Pfister, T.D.; R?mer, M.U.; Zhang, H.L.; Doroshow, J.H.; Knudsen, B.R.; Stenvang, J.; Bruenner, N.; Pommier, Y. Characterization of DNA topoisomerase I in three SN-38 resistant human colon cancer cell lines reveals a new pair of resistance-associated mutations (2016), J. Exp. Clin. Cancer Res., 35, 56 .
[Ranjan 2017] Ranjan, N.; Story, S.; Fulcrand, G.; Leng, F.; Ahmad, M.; King, A.; Sur, S.; Wang, W.; Tse-Dinh, Y.C.; Arya, D.P. Selective inhibition of Escherichia coli RNA and DNA topoisomerase I by Hoechst 33258 derived mono- and bisbenzimidazoles (2017), J. Med. Chem., 60, 4904-4922 .
[D'Alfonso 2016] D'Alfonso, A.; Di Felice, F.; Carlini, V.; Wright, C.M.; Hertz, M.I.; Bjornsti, M.A.; Camilloni, G. Molecular mechanism of DNA topoisomerase I-dependent rDNA silencing Sir2p recruitment at ribosomal genes (2016), J. Mol. Biol., 428, 4905-4916 .
[Xin 2017] Xin, L.T.; Liu, L.; Shao, C.L.; Yu, R.L.; Chen, F.L.; Yue, S.J.; Wang, M.; Guo, Z.L.; Fan, Y.C.; Guan, H.S.; Wang, C.Y. Discovery of DNA topoisomerase I inhibitors with low-cytotoxicity based on virtual screening from natural products (2017), Mar. Drugs, 15, pii: E217 .
[Chan 2018] Chan, M.K.; Lim, S.K.; Miswan, N.; Chew, A.L.; Noordin, R.; Khoo, B.Y. Expression of stable and active human DNA topoisomerase I in Pichia pastoris (2018), Protein Expr. Purif., 141, 52-62 .
[Gokduman 2016] Gokduman, K. Strategies targeting DNA topoisomerase I in cancer chemotherapy camptothecins, nanocarriers for camptothecins, organic non-camptothecin compounds and metal complexes (2016), Curr. Drug Targets, 17, 1928-1939 .